HAO1 (hydroxyacid oxidase (glycolate oxidase) 1)
Signalling relations curated in SPIKE. Organism: Homo sapiens.

Interacts with: PSMC5 (IP) [PMID 17174956]